MNXR192819: glycosylphosphatidylinositol diacylglycerol-lyase

Reaction: 6-(alpha-D-glucosaminyl)-1D-myo-inositol 1,2-cyclic phosphate + a 1,2-diacyl-sn-glycerol = a 6-(alpha-D-glucosaminyl)-1-phosphatidyl-1D-myo-inositol
Mass and charge balanced.
Compounds:
- 6-(alpha-D-glucosaminyl)-1D-myo-inositol 1,2-cyclic phosphate (MNXM1371736; metacycM:6-A-D-GLUCOSAMINYL-1D-MYO-INOSITOL-12), C12H22NO12P, charge 0, SMILES [NH3+][C@H]1C(O[C@@H]2[C@@H](O)[C@H](O)[C@@H](O)[C@H]3OP(=O)([O-])O[C@H]32)O[C@H](CO)[C@@H](O)[C@@H]1O
- a 1,2-diacyl-sn-glycerol (MNXM738562; metacycM:DIACYLGLYCEROL), C5H6O5*2, charge 0, SMILES [*]C(=O)OC[C@H](CO)OC([*])=O
- a 6-(alpha-D-glucosaminyl)-1-phosphatidyl-1D-myo-inositol (MNXM728330; metacycM:CPD-1113), C17H28NO17P*2, charge 0, SMILES [*]C(=O)OC[C@H](COP(=O)([O-])O[C@@H]1[C@H](O)[C@H](O)[C@@H](O)[C@H](O)[C@H]1O[C@H]1O[C@H](CO)[C@@H](O)[C@H](O)[C@H]1[NH3+])OC([*])=O
EC numbers: 4.6.1.14 (glycosylphosphatidylinositol diacylglycerol-lyase)

The same reaction in each source database:
- MetaCyc 3.1.4.47-RXN: a 6-(alpha-D-glucosaminyl)-1-phosphatidyl-1D-myo-inositol => 6-(alpha-D-glucosaminyl)-1D-myo-inositol 1,2-cyclic phosphate + a 1,2-diacyl-sn-glycerol
